Curated chemical-gene interactions, Comparative Toxicogenomics Database
Organism: Gallus gallus

The compound results in increased expression of mRNA:
- PAG1, SBF1, TENM3 (PMID 18482827)
- CYP2C23A (PMID 18791181)

The compound results in decreased expression of mRNA:
- LBFABP, THRSP (PMID 18791181)
- TTR (PMID 18482827)

Compound: pentabromodiphenyl ether (MeSH C086401)
